SELE signalling
Organism: Mus musculus
Source: CellChatDB v2

Ligand -> receptor pairs (+ joins subunits):
Sele -> Cd44 (cell-cell contact)
Sele -> Glg1 (cell-cell contact; PMID 11404363)

Ligand-side genes: Sele (E-selectin)
Receptor genes: Cd44 (CD44 antigen); Glg1 (Golgi apparatus protein 1)